L-threonine biosynthesis in Yersinia pseudotuberculosis serotype I (strain IP32953)

Class: Amino-acid biosynthesis

Sub-pathway: L-threonine from L-aspartate
Step 4 of 5: Homoserine kinase, gene thrB (YPTB0603), UniProt Q66ET8, EC 2.7.1.39
  L-homoserine + ATP = O-phospho-L-homoserine + ADP + H(+) [RHEA:13985]
  Location: Cytoplasm
  Function: Catalyzes the ATP-dependent phosphorylation of L-homoserine to L-homoserine phosphate.
  Evidence for the pathway: by sequence model
